Different expression of MAPK8 in breast cancer samples to normal samples
Tamoxifen induces fatty liver disease in breast cancer through the MAPK8/FoxO pathway. Liuyun Gong, et al. Clin Transl Med. 2020 Jan-Dec;10(1):137-150. PMC7240857, F1

The different expression of MAPK8 in breast cancer samples to normal samples. A, The red box shows breast cancer samples and the black box shows normal samples. B, Significant genes and hub genes of breast cancer, and the yellow nodes were DPT of TAM. C, Significant genes of fatty liver

Automatic matches of the figure's words to Homo sapiens gene names (unchecked): TGFA, PTEN, ATM, CHEK2, EGFR, POR, KRAS, ABCG2, GNAS, HFE, MTOR, ALK, APOD, AMH, AURKA, MTTP, EP300, FASN, CDK2, TM6SF2, ACACA, AR, PPARA, SREBF1, GPT, EGF, PGR, MYC, INS, KRT18, HRAS, FGF21, APOB, LEP, ADIPOQ, VEGFA, TNF, CYP2E1, RBP4, ERBB2, RETN, CRP
